CDON/SPAG9
Type: complex
Organism: Homo sapiens
Identifier: SIGNOR-C21
Members: SPAG9, CDON

Curated causal relations that act on it:
CDH2 (Cadherin-2) up-regulates CDON/SPAG9 (complex) by binding.
  Evidence (PMID 20160094; Homo sapiens): We report here that n-cadherin ligation activates p38alpha/beta in myoblasts in a cdo-, bnip-2-, and jlp-dependent manner

CDON (Cell adhesion molecule-related/down-regulated by oncogenes) is a component of CDON/SPAG9 (complex).
  Evidence (PMID 17074887; Homo sapiens, myoblast): In this study, we report that the cdo intracellular region interacts with jlp, a scaffold protein for the p38alpha/beta mapk pathway.

SPAG9 (C-Jun-amino-terminal kinase-interacting protein 4) is a component of CDON/SPAG9 (complex).
  Evidence (PMID 17074887; Homo sapiens, myoblast): In this study, we report that the cdo intracellular region interacts with jlp, a scaffold protein for the p38alpha/beta mapk pathway.